Dvl2 (dishevelled segment polarity protein 2)
Mus musculus, PhosphoSitePlus regulatory sites

Protein type: Adaptor/scaffold; Motility/polarity/chemotaxis
UniProt: Q60838

Modified sites with a known effect (1):
- S143 phosphorylation: FHPNVSSsHENLEPE | domain Dishevelled | function: molecular association, regulation | process: carcinogenesis, induced; cell differentiation, induced; transcription, induced; signaling pathway regulation | protein binding: DVL2 (induced) | note: Wnt/?-catenin pathway | PMID 33637566
